A biochemical reaction

Equation:
Carboxymethyloxysuccinate <=> Fumarate + Glycolate

Compounds:
Fumarate (C00122, C4H4O4)
Glycolate (C00160, C2H4O3)
Carboxymethyloxysuccinate (C03600, C6H8O7)

Substrate-product pairs:
Fumarate / Carboxymethyloxysuccinate (RC00499)
Glycolate / Carboxymethyloxysuccinate (RC00500)

The reaction described above: carboxymethyloxysuccinate glycolate-lyase (fumarate-forming)
KEGG reaction R01336

Enzymes:
carboxymethyloxysuccinate lyase (EC 4.2.99.12)

Cross-references:
RHEA: 12339
